SynGO synapse annotation of Htt
GO-CAM causal activity model. Organism: Mus musculus.
Rationale: Authors investigate whether Htt plays a role in transporting NF-kB from the postsynaptic compartment to the nucleus based on the fact that Htt interacts preferable with the active form of NF-kB. They performed photo activation experiments in primary hippocampal cultures of control and conditional htt knockout mice and observed that when htt was missing the half-life of NF-kB movement was double as compared to control mice. This data was in agreement with the quantification of NF-kB levels in the nucleus fraction prepared from control and knockout mice, which showed significantly lower levels in the absence of htt.. Experimental description: From results: "nuclear fractions prepared from forebrains of (A) 4-month-old Htt knock-out (KO) and control (CTRL) mice (n 1/4 2 non-sex matched, littermate pairs) and (B) 6-month-old HD knock-in (HD) and wild- type control (WT) mice (n 1/4 2 non-sex matched, littermate pairs). See text for quantification of the immunoblots."

Annotated activities:
1. activity of Htt [PMID 20739295]
   part of: postsynapse to nucleus signaling pathway (occurs in glutamatergic synapse (part of hippocampal formation)) [PMID 20739295]

Gene products: Htt